MNXR194290: reaction in the MetaNetX namespace

Reaction: 8-epi-ilicicolin H = 3-[(2E,4E,8S,10E,12Z)-4,8-dimethyltetradeca-2,4,10,12-tetraenoyl]-4-hydroxy-5-(4-hydroxyphenyl)-1,2-dihydropyridin-2-one
Mass and charge balanced.

The same reaction in each source database:
- Rhea 64556: 3-[(2E,4E,8S,10E,12Z)-4,8-dimethyltetradeca-2,4,10,12-tetraenoyl]-4-hydroxy-5-(4-hydroxyphenyl)-1,2-dihydropyridin-2-one = 8-epi-ilicicolin H
